tbx1 (ZFIN:ZDB-GENE-030805-5)
Organism: Danio rerio
Type: Gene Ontology causal activity model

Annotated activities:
- tbx1 acts causally upstream of or within heart looping [PMID 23533583]
- tbx1 acts causally upstream of or within chordate pharyngeal muscle development [PMID 19409884]
- tbx1 acts causally upstream of or within cardiac muscle cell differentiation [PMID 23533583]
- tbx1 acts causally upstream of or within embryonic heart tube morphogenesis [PMID 20529560]
- tbx1 acts causally upstream of or within neural crest cell development [PMID 24286429]
- tbx1 acts causally upstream of or within pharyngeal system development [PMID 10985854]
- tbx1 acts causally upstream of or within ear morphogenesis [PMID 9007244]
- tbx1 acts causally upstream of or within neural crest cell migration [PMID 10985854]
- tbx1 acts causally upstream of or within ear development [PMID 10985854]
- tbx1 acts causally upstream of or within cartilage morphogenesis [PMID 9007254]
- tbx1 acts causally upstream of or within semicircular canal morphogenesis [PMID 12952905]
- tbx1 acts causally upstream of or within positive regulation of secondary heart field cardioblast proliferation [PMID 23335360]
- tbx1 has protein binding; input tbx2a [PMID 24130849]